Complex: GBA1-IGF2R-SCARB2 complex
Species: Homo sapiens
Database: CORUM
Description: SCARB2 (LIMP-2) triggers mannose 6-phosphate receptor (IGF2R; CI-MPR) independent lysosomal targeting, binding to beta-glucocerebrosidase (GBA1; beta-GCase) and directing it to the lysosome, before dissociating in the late-endosomal/lysosomal compartments.
Synonyms: betaGCase-MPR-LIMP2 complex
Functions: lysosomal transport; ceramide biosynthetic process
Cell line: in vitro
Purification: surface plasmon resonance
Reference: PMID 25027712

Subunits (3):
- GBA1 (glucosylceramidase beta 1): Lysosomal acid glucosylceramidase
- IGF2R (insulin like growth factor 2 receptor): Cation-independent mannose-6-phosphate receptor
- SCARB2 (scavenger receptor class B member 2): Lysosome membrane protein 2
